Pathway: epi-isozizaene biosynthesis
Organism: Streptomyces coelicolor (strain ATCC BAA-471 / A3(2) / M145)

Class: Sesquiterpene biosynthesis

Member: Epi-isozizaene synthase, gene cyc1 (SCO5222), UniProt Q9K499, EC 4.2.3.37
  (2E,6E)-farnesyl diphosphate = (+)-epi-isozizaene + diphosphate [RHEA:25992]
  Cofactors: Mg(2+), Mn(2+), Fe(3+)
